Automatic matches of the figure's words to Homo sapiens gene names (unchecked): UTP15, UTP4, IMP3, IMP4, PWP2, NOP56, SNU13, NOB1, POLL, POLI, NMD3, NHP2, F2, F9, VWF, PLAU

Caption: Signaling pathways KEGG. (a) Signaling pathway for the synthesis of ribosomes in lung (pneumocytes), 10 proteins with direct interaction with name and line blue. 30 of 101 proteins are reported. The colors code associated to expression value was used. (b) Coagulation cascade and the 19 proteins (39 including those of the complement system) that can interact directly (purple), 6 proteins, or indirectly (blue), 13 proteins, with SARS-CoV-2 proteins in blood. Only the coagulation cascade is shown.
Paper: An approach to cellular tropism of SARS-CoV-2 through protein–protein interaction and enrichment analysis. Daniel Ortega-Bernal, et al. Sci Rep. 2022;12:9399. PMC9172986, F6
Pathway figure: An approach to cellular tropism of SARS-CoV-2 through protein–protein interaction and enrichment analysis
